Possible Homo sapiens genes, matched automatically to the figure's text: IGF1, IGF1R, EGFR, IRS1

Caption: Insulin-like factor-1 (IGF-1) signaling and the multiple pathway axis. Insulin resistance and hyperglycemia stimulate IGF-1 signaling and activate multiple pathways. This leads to the activation of oncogenic signaling pathways, such as PI3K/Akt, JNK/MAPK, Wnt, mTOR, and Ras/ERK. These pathways promote cellular proliferation, increased invasion and angiogenesis, and decreased apoptosis that may foster the development of HCC.
Paper: Mechanisms Underlying Hepatocellular Carcinoma Progression in Patients with Type 2 Diabetes. Tingting Shi, et al. J Hepatocell Carcinoma. 2021;8:45-55. PMC7886236, F3
Pathway figure: Insulin-like factor-1 (IGF-1) signaling and the multiple pathway axis
